The furin autoactivation pathway
FURIN AT THE CUTTING EDGE: FROM PROTEIN TRAFFIC TO EMBRYOGENESIS AND DISEASE. Gary Thomas. Nat Rev Mol Cell Biol. 2002 Oct;3(10):753-766. PMC1964754, F3

The furin autoactivation pathway. Following translocation and signal sequence removal, the furin prodomain acts as an intramolecular chaperone (IMC) to facilitate folding of the unstructured, inactive catalytic domain (pink circle) into the active conformation (red oval). After the initial endoplasmic reticulum (ER) folding events, furin undergoes autoproteolytic intramolecular excision of the propeptide at Arg107. The propeptide, however, remains associated with the mature domain and functions as a potent autoinhibitor in trans during transport to the late secretory pathway. Propeptide excision can be blocked by inactivating furin and results in the accumulation of an apparent folding intermediate in the ER–Golgi intermediate compartment (ERGIC)/cis-Golgi network. These data indicate that both the ER and ERGIC compartments participate in the initial steps of furin activation. Following propeptide excision, the inactive propeptide complex transits to late secretory compartments — trans-Golgi network (TGN)/endosomes — where the relatively acidic pH promotes autoproteolytic, intramolecular cleavage of the propeptide at a second, internal site (Arg75). The Arg75 cleavage is followed by the rapid dissociation of the propeptide fragments and disinhibition of furin. Adapted with permission from ref. . © (2002) American Society for Biochemistry and Molecular Biology.
